MNXR195676: S-adenosyl-L-methionine:amine N-methyltransferase

Reaction: S-adenosyl-L-homocysteine (MNXM1102167) + N-methyltryptamine (MNXM12404) + 2 H(+) (MNXM1) = S-adenosyl-L-methionine (MNXM1363767) + tryptamine (MNXM806)
Mass and charge balanced.
Compounds:
- S-adenosyl-L-homocysteine (MNXM1102167; chebi:57856), C14H20N6O5S, charge 0, SMILES NC1=NC=NC2=C1N=CN2[C@@H]1O[C@H](CSCC[C@H]([NH3+])C(=O)[O-])[C@@H](O)[C@H]1O
- N-methyltryptamine (MNXM12404; chebi:28136), C11H14N2, charge 0, SMILES CNCCC1=CNC2=C1C=CC=C2
- H(+) (MNXM1; mnx:PROTON), H, charge 1, SMILES [H+]
- S-adenosyl-L-methionine (MNXM1363767; chebi:59789), C15H23N6O5S, charge 1, SMILES C[S+](CC[C@H]([NH3+])C(=O)[O-])C[C@H]1O[C@@H](N2C=NC3=C2N=CN=C3N)[C@H](O)[C@@H]1O
- tryptamine (MNXM806; chebi:57887), C10H13N2, charge 1, SMILES [NH3+]CCC1=CNC2=CC=CC=C12
EC numbers: 2.1.1.49 (amine N-methyltransferase)

The same reaction in each source database:
- KEGG R02174 (S-adenosyl-L-methionine:amine N-methyltransferase): S-Adenosyl-L-methionine + Tryptamine <=> S-Adenosyl-L-homocysteine + N-Methyltryptamine
- MetaCyc RXN-19909: S-adenosyl-L-methionine + tryptamine => S-adenosyl-L-homocysteine + N-methyltryptamine + H+
- ModelSEED rxn01565 (S-Adenosyl-L-methionine:amine N-methyltransferase; R02174): S-Adenosyl-L-methionine + Tryptamine = S-Adenosyl-homocysteine + H+ + N-Methyltryptamine
- VMH HMR_6711: S-Adenosyl-L-methionine + Tryptamine => h + S-Adenosyl-L-homocysteine + N-Methyltryptamine
